RHEA:60444: cysteinylglycine-S-conjugate dipeptidase

Enzyme classification: EC 3.4.13.23, cysteinylglycine-S-conjugate dipeptidase
Equation: an S-substituted L-cysteinylglycine + H2O = an S-substituted L-cysteine + glycine
Left side:
- an S-substituted L-cysteinylglycine [S-substituted L-cysteinylglycine zwitterion]: CHEBI:143103; formula C5H9N2O3SR, charge 0; SMILES *SC[C@H]([NH3+])C(=O)NCC(=O)[O-]
- H2O [water]: CHEBI:15377; formula H2O, charge 0; SMILES O
Right side:
- an S-substituted L-cysteine [S-substituted L-cysteine zwitterion]: CHEBI:58717; formula C3H6NO2SR, charge 0; SMILES *SC[C@H]([NH3+])C(=O)[O-]
- glycine [glycine zwitterion]: CHEBI:57305; formula C2H5NO2, charge 0; SMILES [NH3+]CC(=O)[O-]
Reaction SMILES (left to right): *SC[C@H]([NH3+])C(=O)NCC(=O)[O-].[H]O[H]>>*SC[C@H]([NH3+])C(=O)[O-].[NH3+]CC(=O)[O-]
Status: approved, chemically balanced.
Cross-references: MetaCyc RXN-6642
General form of 2 reaction(s):
- S-benzyl-L-cysteinylglycine + H2O = S-benzyl-L-cysteine + glycine (RHEA:62568)
- S-(1-hydroxy-3-methylhexan-3-yl)-L-cysteinylglycine + H2O = S-(1-hydroxy-3-methylhexan-3-yl)-L-cysteine + glycine (RHEA:62572)

Enzymes curated in Swiss-Prot (8 proteins, 8 organisms):
- Bos taurus (Bovine): LAP3, Cytosol aminopeptidase (P00727; physiological direction left-to-right; experimental; PMID:14583094)
- Corynebacterium striatum: tpdA, Cysteinylglycine-S-conjugate dipeptidase (B2KZE7; physiological direction left-to-right; experimental; PMID:18515361)
- Rattus norvegicus (Rat): Lap3, Cytosol aminopeptidase (Q68FS4; physiological direction left-to-right; experimental; PMID:12675513)
- Homo sapiens (Human): LAP3, Cytosol aminopeptidase (P28838; physiological direction left-to-right; by similarity)
- Mesocricetus auratus (Golden hamster): LAP3, Cytosol aminopeptidase (P86249; physiological direction left-to-right; by similarity)
- Mus musculus (Mouse): Lap3, Cytosol aminopeptidase (Q9CPY7; physiological direction left-to-right; by similarity)
- Sus scrofa (Pig): LAP3, Cytosol aminopeptidase (P28839; physiological direction left-to-right; by similarity)
- Xenopus tropicalis (Western clawed frog) (Silurana tropicalis): lap3, Cytosol aminopeptidase (Q5XGB9; physiological direction left-to-right; by similarity)

Literature: PMID:12675513, PMID:6108111, PMID:13436444, PMID:2865778, PMID:18515361
